MNXR108358: poly(beta-D-1,4-mannuronide) lyase

Reaction: Oligouronides = (Alginate)n
Not balanced or not checked.
EC numbers: 4.2.2.11 (guluronate-specific alginate lyase); 4.2.2.3 (mannuronate-specific alginate lyase)

The same reaction in each source database:
- KEGG R03706 (poly(beta-D-1,4-mannuronide) lyase): (Alginate)n <=> Oligouronide with 4-deoxy-alpha-L-erythro-hex-4-enopyranuronosyl group
